Organism: Aspergillus terreus NIH2624
Core enzymes: NR-PKS

Genes, in cluster order
- pgmB (ATEG_06203; EAU33964.1; 442 aa, -): methyltransferase PgmB
- pgmC (ATEG_06204; EAU33965.1; 548 aa, +): cytochrome P450 monooxygenase PgmC
- pgmR (ATEG_06205; EAU33966.1; 427 aa, -): transcription factor PgmR
- pgmA (ATEG_06206; EAU33967.1; 2308 aa, +): polyketide synthase PgmA
- pgmD (ATEG_06207; EAU33968.1; 312 aa, -): short-chain dehydrogenase/reductase PgmD
- pgmE (ATEG_06208; EAU33969.1; 335 aa, +): methyltransferase pgmE
- pgmF (ATEG_06209; EAU33970.1; 356 aa, -): dehydrogenase PgmF

References: PMID 28471414, doi:10.3390/microorganisms5020022

The cluster makes pigmented naphthoquinones (FunBGCs FBGC00229).